# rplT regulon

Organism: Bacillus subtilis 168
Source: CoryneRegNet 7

Targets (1):
Operon starting at BSU_28870
  - infC (BSU_28870), initiation factor IF-3: site AAGCAGAAGCACCCGCTTCTCACCTGATTGACACATGCATGTAGTTGGCAGGTTG, experimental (DBTBS), PMID 17289755

Regulator gene: BSU_28850, ribosomal protein L20
